RAS: Hepatic angiotensinogen is converted by the effect of renal renin to angiotensin I (AngI), which is converted to AngII by the impact of angiotensin‐converting enzyme (ACE), chymase, and cathepsin A
Differential Roles of Angiotensin A and Alamandine in Parkinson's Disease: A Therapeutic Perspective on Nonclassical RAS Pathways. Ghadah H. Alshehri, et al. Brain Behav. 2025 Aug;15(8). PMC12340234, F1

Pathway of RAS: Hepatic angiotensinogen is converted by the effect of renal renin to angiotensin I (AngI), which is converted to AngII by the impact of angiotensin‐converting enzyme (ACE), chymase, and cathepsin A. AngII acts on angiotensin type 1 receptor (AT1R) and angiotensin type 2 receptor (AT2R), leading to vasoconstriction, pro‐inflammatory effect and vasodilation and anti‐inflammatory effect respectively. In addition, AngI and AngII are metabolized via ACE2 to the Ang (1–7) and Ang (1‐9), respectively
